C1qtnf6 (MGI:MGI:1919959)
GO-CAM causal activity model. Organism: Mus musculus.

Annotated activities:
- C1qtnf6 has identical protein binding [direct assay: PMID 18783346]
- C1qtnf6 has protein binding; input C1qtnf1 [physical interaction: PMID 18783346]
Other statements:
- C1qtnf6 (located in extracellular region) [direct assay: PMID 18783346]
- C1qtnf6 (part of protein-containing complex) [direct assay: PMID 18783346]